Organism: Mus musculus
Source: miRTarBase
Content: experimentally tested microRNA to target interactions; genes are those of the organism named

Weak evidence from HITS-CLIP聽, PMID 24038734 (1):
Thbs1

microRNA: hsa-miR-6833-3p
